Glycan: (Gal)2 (GlcNAc)2 (LFuc)2
KEGG glycan G00851

Properties:
- Mass: 1041
- Composition: (Gal)2 (GlcNAc)2 (LFuc)2

Classification:
- Glycan epitopes [br08111.html]

Cross-references:
- CCSD
- :
- 2748
- 15035
- 40614
- 43200
- 43871
- 49596
- GlyTouCan:
- G45673KX
- JCGGDB:
- JCGG-STR008334
